A compound

Properties:
Formula: C34H59NO14
Exact mass: 705.3936
Mol weight: 705.83

Classification:
Lipids > SP  Sphingolipids > SP01 Sphingoid bases > SP0108 Sphingoid base analogs
Natural toxins > Fungal toxins > Mycotoxins > Fumonisins

Name of this compound: Fumonisin B2
KEGG compound C19242

Cross-references:
CAS: 116355-84-1
PubChem: 124489914
ChEBI: 38225
LIPIDMAPS: LMSP01080023
